Automatic matches of the figure's words to Homo sapiens gene names (unchecked): SEMA6A, PIK3CA, PIK3CB, PIK3CD, PIK3CG, PIK3R3, PIK3R4, PIK3R5, PIK3R6, PIK3R1, PIK3R2, AKT1, AKT2, AKT3, PSS, CDSN, PTDSS1, CARD14, TGM5, PTDSS2, IGKV2-23

Caption: Mechanisms of anticancer activity of steroidal saponins via inhibition of the PI3K/Akt pathway. Abbreviations: A-24: Steroidal saponin isolated from Allium chinense, Deltonin: Steroidal saponin derived from Dioscorea spp., Dioscin: Steroidal saponin isolated from Dioscorea spp. and Allium spp., Diosgenin: Steroidal sapogenin derived from Dioscorea spp., DT-13: Dwarf lilyturf saponin 13 (from Liriope muscari), Methyl protodioscin: Furostane-type steroidal saponin from Dioscorea collettii, OSW-1: Cholestane-type steroidal saponin from Ornithogalum saundersiae, PG (N54): Panax notoginseng fraction N54, PP-9: Polyphyllin 9 (a steroidal saponin derivative), PPSS: Polyphyllin steroidal saponin, PSS: Paris Steroidal Saponin, RCE-4: Reineckia carnea extract compound 4, Spicatoside A: Steroidal saponin isolated from Liriope platyphylla, SSPH I: Schizocapsa plantaginea saponin I, SSs: Steroidal saponins, TAIIISS (TAIII): Timosaponin AIII—steroidal saponin mainly from Anemarrhena asphodeloides and some Asparagus spp
Paper: Modulation of the PI3K/Akt signaling pathway by steroidal saponins: therapeutic implications in cancer. Mohammad Bagher Majnooni, et al. Front Pharmacol. 2026 Apr 29;17(NA). PMC13168110, F5
Pathway figure: Anticancer activity of steroidal saponins via inhibition of the PI3K/Akt pathway
